Causal activity model. Organism: Homo sapiens.

1. G protein activity, enabled by ARL3 [sequence similarity: GO_REF:0000024]
   input: PDE6D [GO_REF:0000024]
   occurs in: photoreceptor connecting cilium (part of retinal cone cell) [PMID 12417528]
   part of: protein localization to cilium [GO_REF:0000024]
   directly positively regulates (+) step 2 (PDE6D molecular carrier activity) [sequence similarity: GO_REF:0000024]

2. molecular carrier activity, enabled by PDE6D [sequence similarity: GO_REF:0000024]
   input: PDE6C [GO_REF:0000024]
   occurs in: photoreceptor outer segment (part of retinal cone cell) [GO_REF:0000024]
   part of: protein localization to cilium [GO_REF:0000024]
   directly positively regulates (+) step 3 (PDE6C 3',5'-cyclic-GMP phosphodiesterase activity) [sequence similarity: GO_REF:0000024]

3. 3',5'-cyclic-GMP phosphodiesterase activity, enabled by PDE6C [direct assay: PMID 21127010]
   3',5'-cyclic GMP(1-) => guanosine 5'-monophosphate(2-) [PMID 21127010]
   occurs in: cone photoreceptor disc membrane (part of retinal cone cell) [GO_REF:0000024]
   part of: transducin-mediated opsin signaling pathway (part of visual perception) [PMID 21127010]

Gene products: ARL3, PDE6C, PDE6D

Model: PDE6D-mediated cone OS transport of PDE6C subunit_Visual perception (Human)